Glyoxylate Metabolism in Escherichia coli C
Subsystem of iEC1344_C, a genome-scale metabolic model of Escherichia coli C. It holds 4 reactions and 4 genes.
The model file names no subsystems; reactions are grouped by the subsystem or pathway that their identifiers have in BiGG, VMH, KEGG or MetaCyc, so a group may be only a fragment of its pathway.

reaction | equation | compartment | EC | gene rule | PMID
GLYCK: Glycerate kinase | ATP + (R)-Glycerate -> 3-Phospho-D-glycerate + ADP + H+ | cytosol | 2.7.1.31 | GlxK | -
GLXCL: Glyoxalate carboligase | 2 Glyoxylate + H+ -> 2-Hydroxy-3-oxopropanoate + CO2 | cytosol | 4.1.1.47 | Gcl | -
GLYCLTDx: Glycolate dehydrogenase (NAD) | Glyoxylate + H+ + NADH -> Glycolate + NAD+ | cytosol | 1.1.1.79, 1.1.1.26, 1.1.1.29 | GhrB or GhrA | -
GLYCLTDy: Glycolate dehydrogenase (NADP) | Glyoxylate + H+ + NADPH -> Glycolate + NADP+ | cytosol | 1.1.1.79 | GhrA or GhrB | -